Phenylalanine Metabolism (SMP0441531)

Organism: Escherichia coli W
Category: Metabolite Pathway / Metabolic

Summary:
The pathways of the metabolism of phenylalaline begins with the conversion of chorismate to prephenate through a P-protein (chorismate mutase:pheA). Prephenate then interacts with a hydrogen ion through the same previous enzyme resulting in a release of carbon dioxide, water and a phenolpyruvic acid. Three enzymes those enconde by tyrB, aspC and ilvE are involved in catalyzing the third step of these pathways, all three can contribute to the synthesis of phenylalanine: only tyrB and aspC contribute to biosynthesis of tyrosine. Phenolpyruvic acid can also be obtained from a reversivle reaction with ammonia, a reduced acceptor and a D-amino acid dehydrogenase, resulting in a water, an acceptor and a D-phenylalanine, which can be then transported into the periplasmic space by aromatic amino acid exporter. L-phenylalanine also interacts in two reversible reactions, one involved with oxygen through a catalase peroxidase resulting in a carbon dioxide and 2-phenylacetamide. The other reaction involved an interaction with oxygen through a phenylalanine aminotransferase resulting in a oxoglutaric acid and phenylpyruvic acid. L-phenylalanine can be imported into the cytoplasm through an aromatic amino acid:H+ symporter AroP. The compound can also be imported into the periplasmic space through a transporter: L-amino acid efflux transporter.

Genes in the diagram:
aroP, yddG, ybjE, pheA, tyrB, katG, aspC, ilvE, nrfA, dadA

Compounds and other labels in the diagram:
2-Phenylacetamide; Ammonia; Carbon dioxide; Chorismate;  D-phenylalanine; Hydrogen Ion; L-Glutamic acid; L-Phenylalanine; Oxoglutaric acid; Oxygen; Phenylpyruvic acid; Prephenate; Water

References:
PMID 2254312, PMID 6396419, PMID 9205837, PMID 3521591, PMID 3907634, PMID 3308851, PMID 3045098, PMID 9278503, PMID 16738553, PMID 3897210, PMID 6378205, PMID 3897211, PMID 392469, PMID 3550695, PMID 7934939, PMID 8265357, PMID 7906689, PMID 8905232